Organism: Homo sapiens

Complexes listed under this subunit:
1. [this subunit] x2 [PDB; PDB:2f8a]

Subunit: GPX1